Organism: Streptococcus sanguinis (strain SK36)

Sub-pathway: carbamoyl phosphate from L-arginine
Step 1 of 2: Arginine deiminase, gene arcA (SSA_0737), UniProt A3CLW6, EC 3.5.3.6
  L-arginine + H2O = L-citrulline + NH4(+) [RHEA:19597]
  Location: Cytoplasm
  Evidence for the pathway: by sequence model

Pathway: L-arginine degradation via ADI pathway (amino-acid degradation) in Streptococcus sanguinis (strain SK36).
